Pathway figure: Cytokine signaling inhibition on inflammation-driven tissue remodeling
Paper: Effects of cytokine signaling inhibition on inflammation-driven tissue remodeling. Rebecca Bignold, et al. Curr Res Pharmacol Drug Discov. 2021;2:100023. PMC8663982, F3
Candidate Homo sapiens genes, from OCR of the figure and alias matching: TLR4, TRADD, TLR6, SMURF1, MTOR

Caption: TNF-α signaling pathways in fibrosis and the mechanism of action of TNF-α pathway inhibitors.
